ITGB1-DT (Homo sapiens): relations recorded in Comparative Toxicogenomics Database

ITGB1-DT is affected by aristolochic acid A [PMID 33212167].